Reaction: Lipopolysaccharide O:9 46: Lipid A - [Undecaprenyl-diphosphate-galactose-(alpha 1->3)-rhamnose-(alpha 1->4)-mannose-(alpha1->3)-tyvelose] 100 + undecaprenyl diphosphate = [Undecaprenyl-diphosphate-galactose-(alpha 1->3)-rhamnose-(alpha 1->4)-mannose-(alpha1->3)-tyvelose] 100 + Core oligosaccharide lipid A
Not balanced or not checked.

The same reaction in each source database:
- BiGG: H+ + Undecaprenyl diphosphate + Lipopolysaccharide O:9 46: Lipid A - [Undecaprenyl-diphosphate-galactose-(alpha 1->3)-rhamnose-(alpha 1->4)-mannose-(alpha1->3)-tyvelose] 100 = Core oligosaccharide lipid A + [Undecaprenyl-diphosphate-galactose-(alpha 1->3)-rhamnose-(alpha 1->4)-mannose-(alpha1->3)-tyvelose] 100

Names: Very long O-antigen consisting of 100 repeat units group O:9 46 to lipopolysaccharide ligase

Source identifiers: BiGG OA9_46LVL
MetaNetX MNXR160128
